BioModels BIOMD0000000975: Leloup2004 - Mammalian Circadian Rhythm models for 23.8 and 24.2 hours timeperiod

Organism: Homo sapiens
Publication: PMID 15363675
Annotated as: GO:0043153

We extend the study of a computational model recently proposed for the mammalian circadian clock (Proc. Natl Acad. Sci. USA 100 (2003) 7051). The model, based on the intertwined positive and negative regulatory loops involving the Per, Cry, Bmal1, and Clock genes, can give rise to sustained circadian oscillations in conditions of continuous darkness. These limit cycle oscillations correspond to circadian rhythms autonomously generated by suprachiasmatic nuclei and by some peripheral tissues. By using different sets of parameter values producing circadian oscillations, we compare the effect of the various parameters and show that both the occurrence and the period of the oscillations are generally most sensitive to parameters related to synthesis or degradation of Bmal1 mRNA and BMAL1 protein. The mechanism of circadian oscillations relies on the formation of an inactive complex between PER and CRY and the activators CLOCK and BMAL1 that enhance Per and Cry expression. Bifurcation diagrams and computer simulations nevertheless indicate the possible existence of a second source of oscillatory behavior. Thus, sustained oscillations might arise from the sole negative autoregulation of Bmal1 expression. This second oscillatory mechanism may not be functional in physiological conditions, and its period need not necessarily be circadian. When incorporating the light-induced expression of the Per gene, the model accounts for entrainment of the oscillations by light-dark (LD) cycles. Long-term suppression of circadian oscillations by a single light pulse can occur in the model when a stable steady state coexists with a stable limit cycle. The phase of the oscillations upon entrainment in LD critically depends on the parameters that govern the level of CRY protein. Small changes in the parameters governing CRY levels can shift the peak in Per mRNA from the L to the D phase, or can prevent entrainment. The results are discussed in relation to physiological disorders of the sleep-wake cycle linked to perturbations of the human circadian clock, such as the familial advanced sleep phase syndrome or the non-24h sleep-wake syndrome.

Compartments: Mammalian Cell (size 1) NCIT:C12958

Species
- MP: symbol MP_0; initial 0; Ensembl ENST00000317276
- MC: symbol MC_0; initial 0; Ensembl ENST00000008527
- MB: symbol MB_0; initial 8.6; Ensembl ENST00000403290
- PC: symbol PC_0; initial 1; UniProt O15534 PER1
- CC: symbol CC_0; initial 1; UniProt Q16526 CRY1
- PCP: symbol PCP_0; initial 1; UniProt O15534 PER1
- CCP: symbol CCP_0; initial 1; UniProt Q16526 CRY1
- PCC: symbol PCC_0; initial 1; GO:1990512; UniProt Q16526 CRY1; UniProt O15534 PER1
- PCN: symbol PCN_0; initial 1; GO:1990512; UniProt Q16526 CRY1; UniProt O15534 PER1
- PCNP: symbol PCNP_0; initial 1; GO:1990512; UniProt Q16526 CRY1; UniProt O15534 PER1
- PCCP: symbol PCCP_0; initial 1; GO:1990512; UniProt O15534 PER1; UniProt Q16526 CRY1
- BC: symbol BC_0; initial 1; UniProt O00327 BMAL1
- BCP: symbol BCP_0; initial 1; UniProt O00327 BMAL1
- BN: symbol BN_0; initial 1; UniProt O00327 BMAL1
- BNP: symbol BNP_0; initial 1; UniProt O00327 BMAL1
- IN: symbol IN_0; initial 1; GO:1990513; GO:1990512
- BTot: initial 2; fixed; NCIT:C25697
- CTot: initial 2; fixed; NCIT:C25697
- PTot: initial 6; fixed; NCIT:C25697

Reactions
1. Reversible reaction  between PER-CRY complex in cytosol and nucleus: PCC <=> PCN
   rate = Compartment * (k1 * PCC_0 - k2 * PCN_0)
2. Phosphorylation of PER-CRY complex in nucleus (phosphorylation): PCN => PCNP
   rate = Compartment * Henri_Michaelis_Menten__irreversible__1(Kp, PCN_0, V3PC)
3. Dephosphorylation of PER-CRY complex in nucleus: PCNP => PCN
   rate = Compartment * Henri_Michaelis_Menten__irreversible__2(Kdp, PCNP_0, V4PC)
4. Phosphorylation of PER-CRY complex in cytosol (phosphorylation): PCC => PCCP
   rate = Compartment * Henri_Michaelis_Menten__irreversible__3(Kp, PCC_0, V1PC)
5. Dephosphorylation of PER-CRY complex in cytosol: PCCP => PCC
   rate = Compartment * Henri_Michaelis_Menten__irreversible__4(Kdp, PCCP_0, V2PC)
   NCIT:C20612
6. Reversible reaction between PER, CRY and PER-CRY complex in cytosol: CC + PC <=> PCC
   rate = Compartment * (k3 * CC_0 * PC_0 - k4 * PCC_0)
7. Phosphorylation of CRY in cytosol (phosphorylation): CC => CCP
   rate = Compartment * Henri_Michaelis_Menten__irreversible__5(CC_0, Kp, V1C)
8. Dephosphorylation of CRY in cytosol: CCP => CC
   rate = Compartment * Henri_Michaelis_Menten__irreversible__6(CCP_0, Kdp, V2C)
   NCIT:C20612
9. Translation of Cry mRNA to CRY protein in cytosol: (nothing) => CC
   modifier: MC (raises the rate)
   rate = Compartment * Rate_Law_for_Translation_of_mRNA_to_protein_1(MC_0, ksC)
   NCIT:C80450
10. Transcription of Cry gene to Cry mRNA: (nothing) => MC
   modifier: BN (raises the rate)
   rate = Compartment * Hill__Copy__1(BN_0, KAC, n, vsC)
   NCIT:C17208
11. Transcription of Per gene to Per mRNA: (nothing) => MP
   modifier: BN (raises the rate)
   rate = Compartment * Hill__Copy__2(BN_0, KAP, n, vsP)
   NCIT:C17208
12. Translation of Per mRNA to PER protein: (nothing) => PC
   modifier: MP (raises the rate)
   rate = Compartment * Rate_Law_for_Translation_of_mRNA_to_protein_2(MP_0, ksP)
   NCIT:C80450
13. Phosphorylation of PER in cytosol (phosphorylation): PC => PCP
   rate = Compartment * Henri_Michaelis_Menten__irreversible__7(Kp, PC_0, V1P)
14. Dephosphorylation of PER in cytosol: PCP => PC
   rate = Compartment * Henri_Michaelis_Menten__irreversible__8(Kdp, PCP_0, V2P)
   NCIT:C20612
15. Transcription of Bmal1 gene to Bmal1 mRNA: (nothing) => MB
   modifier: BN (lowers the rate)
   rate = Compartment * Hill__copy__1__1(BN_0, KIB, m, vsB)
   NCIT:C17208
16. Translation of Bmal1 mRNA to BMAL1 protein: (nothing) => BC
   modifier: MB (raises the rate)
   rate = Compartment * Rate_Law_for_Translation_of_mRNA_to_protein_3(MB_0, ksB)
   NCIT:C80450
17. Phosphorylation of BMAL1 in cytosol (phosphorylation): BC => BCP
   rate = Compartment * Henri_Michaelis_Menten__irreversible__9(BC_0, Kp, V1B)
18. Dephosphorylation of BMAL1 in cytosol: BCP => BC
   rate = Compartment * Henri_Michaelis_Menten__irreversible__10(BCP_0, Kdp, V2B)
   NCIT:C20612
19. Reversible reation between BMAL1 in cytosol and nucleus: BC <=> BN
   rate = Compartment * (k5 * BC_0 - k6 * BN_0)
20. Phosphorylation of BMAL1 in nucleus (phosphorylation): BN => BNP
   rate = Compartment * Henri_Michaelis_Menten__irreversible__11(BN_0, Kp, V3B)
21. Dephosphorylation of BMAL1 in nucleus: BNP => BN
   rate = Compartment * Henri_Michaelis_Menten__irreversible__12(BNP_0, Kdp, V4B)
   NCIT:C20612
22. Reversible reaction between PER-CRY complex and PER-CRY-CLOCK-BMAL1 in nuclues: PCN + BN <=> IN
   rate = Compartment * (k7 * PCN_0 * BN_0 - k8 * IN_0)
23. Degradation of the PER-CRY-CLOCK-BMAL1 complex: IN => (nothing)
   rate = Compartment * Henri_Michaelis_Menten__irreversible__13(IN_0, Kd, vdIN)
   NCIT:C61559
24. Degradation of Cry mRNA: MC => (nothing)
   rate = Compartment * Henri_Michaelis_Menten__irreversible__14(KmC, MC_0, vmC)
   NCIT:C61559
25. Degradation of CRY-P protein in cytosol: CCP => (nothing)
   rate = Compartment * Henri_Michaelis_Menten__irreversible__15(CCP_0, Kd, vdCC)
   NCIT:C61559
26. Non-specific degradation of Cry mRNA: MC => (nothing)
   rate = Compartment * kdmc * MC_0
   NCIT:C61559
27. Degradation of PER-CRY complex in cytosol: PCCP => (nothing)
   rate = Compartment * Henri_Michaelis_Menten__irreversible__16(Kd, PCCP_0, vdPCC)
   NCIT:C61559
28. Degradation of PER-CRY complex in nucleus: PCNP => (nothing)
   rate = Compartment * Henri_Michaelis_Menten__irreversible__17(Kd, PCNP_0, vdPCN)
   NCIT:C61559
29. Degradation of Per mRNA: MP => (nothing)
   rate = Compartment * Henri_Michaelis_Menten__irreversible__18(KmP, MP_0, vmP)
   NCIT:C61559
30. Degradation of PER-P in cytosol: PCP => (nothing)
   rate = Compartment * Henri_Michaelis_Menten__irreversible__19(Kd, PCP_0, vdPC)
   NCIT:C61559
31. Non-specific degradation of Per mRNA: MP => (nothing)
   rate = Compartment * kdmp * MP_0
   NCIT:C61559
32. Degradation of Bmal1 mRNA: MB => (nothing)
   rate = Compartment * Henri_Michaelis_Menten__irreversible__20(KmB, MB_0, vmB)
   NCIT:C61559
33. Non-specific degradation of Bmal1 mRNA: MB => (nothing)
   rate = Compartment * kdmb * MB_0
   NCIT:C61559
34. Degradation of BMAL1-P in cytosol: BCP => (nothing)
   rate = Compartment * Henri_Michaelis_Menten__irreversible__21(BCP_0, Kd, vdBC)
   NCIT:C61559
35. Degradation of BMAL1-P in nucleus: BNP => (nothing)
   rate = Compartment * Henri_Michaelis_Menten__irreversible__22(BNP_0, Kd, vdBN)
   NCIT:C61559
36. Non-specific degradation of PER protein in cytosol: PC => (nothing)
   rate = Compartment * kdn * PC_0
   NCIT:C61559
37. Non-specific degradation of CRY protein in cytosol: CC => (nothing)
   rate = Compartment * kdnc * CC_0
   NCIT:C61559
38. Non-specific degradation of PER-P protein in cytosol: PCP => (nothing)
   rate = Compartment * kdn * PCP_0
   NCIT:C61559
39. Non-specific degradation of CRY-P protein in cytosol: CCP => (nothing)
   rate = Compartment * kdn * CCP_0
   NCIT:C61559
40. Non-specific degradation of PER-CRY protein complex in cytosol: PCC => (nothing)
   rate = Compartment * kdn * PCC_0
   NCIT:C61559
41. Non-specific degradation of PER-CRY protein complex in nucleus: PCN => (nothing)
   rate = Compartment * kdn * PCN_0
   NCIT:C61559
42. Non-specific degradation of PER-CRY-P protein complex in cytosol: PCCP => (nothing)
   rate = Compartment * kdn * PCCP_0
   NCIT:C61559
43. Non-specific degradation of PER-CRY-P protein complex in nucleus: PCNP => (nothing)
   rate = Compartment * kdn * PCNP_0
   NCIT:C61559
44. Non-specific degradation of BMAL1 protein in cytosol: BC => (nothing)
   rate = Compartment * kdn * BC_0
   NCIT:C61559
45. Non-specific degradation of BMAL1-P protein in cytosol: BCP => (nothing)
   rate = Compartment * kdn * BCP_0
   NCIT:C61559
46. Non-specific degradation of BMAL1 protein in nucleus: BN => (nothing)
   rate = Compartment * kdn * BN_0
   NCIT:C61559
47. Non-specific degradation of BMAL1-P protein in nucleus: BNP => (nothing)
   rate = Compartment * kdn * BNP_0
   NCIT:C61559
48. Non-specific degradation of PER-CRY-BMAL1-CLOCK complex in nucleus: IN => (nothing)
   rate = Compartment * kdn * IN_0
   NCIT:C61559

Rules and equations
- vsB = vstot
- vsC = 1.1 * vstot
- vsP = 1.5 * vstot
- CTot = CC + CCP
- BTot = BN + BC
- PTot = PC + PCCP + PCC + PCNP + PCN + PCP
- ksP = 0.6 * kstot
- ksB = 0.12 * kstot
- V1P = Vphos
- ksC = 1.6 * kstot
- V1PC = Vphos
- V3PC = Vphos
- d(MP)/dt = vsP * BN^n / (KAP^n + BN^n) - (vmP * MP / (KmP + MP) + kdmp * MP)
- d(MC)/dt = vsC * BN^n / (KAC^n + BN^n) - (vmC * MC / (KmC + MC) + kdmc * MC)
- d(MB)/dt = vsB * KIB^m / (KIB^m + BN^m) - (vmB * MB / (KmB + MB) + kdmb * MB)
- d(PC)/dt = ksP * MP + V2P * PCP / (Kdp + PCP) + k4 * PCC - (V1P * PC / (Kp + PC) + k3 * PC * CC + kdn * PC)
- d(CC)/dt = ksC * MC + V2C * CCP / (Kdp + CCP) + k4 * PCC - (V1C * CC / (Kp + CC) + k3 * PC * CC + kdnc * CC)
- d(PCP)/dt = V1P * PC / (Kp + PC) - (V2P * PCP / (Kdp + PCP) + vdPC * PCP / (Kd + PCP) + kdn * PCP)
- d(CCP)/dt = V1C * CC / (Kp + CC) - (V2C * CCP / (Kdp + CCP) + vdCC * CCP / (Kd + CCP) + kdn * CCP)
- d(PCC)/dt = V2PC * PCCP / (Kdp + PCCP) + k3 * PC * CC + k2 * PCN - (V1PC * PCC / (Kp + PCC) + k4 * PCC + k1 * PCC + kdn * PCC)
- d(PCN)/dt = V4PC * PCNP / (Kdp + PCNP) + k1 * PCC + k8 * IN - (V3PC * PCN / (Kp + PCN) + k2 * PCN + k7 * BN * PCN + kdn * PCN)
- d(PCCP)/dt = V1PC * PCC / (Kp + PCC) - (V2PC * PCCP / (Kdp + PCCP) + vdPCC * PCCP / (Kd + PCCP) + kdn * PCCP)
- d(PCNP)/dt = V3PC * PCN / (Kp + PCN) - (V4PC * PCNP / (Kdp + PCNP) + vdPCN * PCNP / (Kd + PCNP) + kdn * PCNP)
- d(BC)/dt = V2B * BCP / (Kdp + BCP) + k6 * BN + ksB * MB - (V1B * BC / (Kp + BC) + k5 * BC + kdn * BC)
- d(BCP)/dt = V1B * BC / (Kp + BC) - (V2B * BCP / (Kdp + BCP) + vdBC * BCP / (Kd + BCP) + kdn * BCP)
- d(BN)/dt = V4B * BNP / (Kdp + BNP) + k5 * BC + k8 * IN - (V3B * BN / (Kp + BN) + k6 * BN + k7 * BN * PCN + kdn * BN)
- d(BNP)/dt = V3B * BN / (Kp + BN) - (V4B * BNP / (Kdp + BNP) + vdBN * BNP / (Kd + BNP) + kdn * BNP)
- d(IN)/dt = k7 * BN * PCN - (k8 * IN + vdIN * IN / (Kd + IN) + kdn * IN)

Functions
- Henri_Michaelis_Menten__irreversible__1(Kp, PCN_0, V3PC) = V3PC * PCN_0 / (Kp + PCN_0)
- Henri_Michaelis_Menten__irreversible__4(Kdp, PCCP_0, V2PC) = V2PC * PCCP_0 / (Kdp + PCCP_0)
- Henri_Michaelis_Menten__irreversible__2(Kdp, PCNP_0, V4PC) = V4PC * PCNP_0 / (Kdp + PCNP_0)
- Henri_Michaelis_Menten__irreversible__3(Kp, PCC_0, V1PC) = V1PC * PCC_0 / (Kp + PCC_0)
- Hill__Copy__1(BN_0, KAC, n, vsC) = vsC * BN_0^n / (KAC^n + BN_0^n)
- Hill__copy__1__1(BN_0, KIB, m, vsB) = vsB * KIB^m / (KIB^m + BN_0^m)
- Henri_Michaelis_Menten__irreversible__9(BC_0, Kp, V1B) = V1B * BC_0 / (Kp + BC_0)
- Rate_Law_for_Translation_of_mRNA_to_protein_1(MC_0, ksC) = ksC * MC_0
- Henri_Michaelis_Menten__irreversible__11(BN_0, Kp, V3B) = V3B * BN_0 / (Kp + BN_0)
- Henri_Michaelis_Menten__irreversible__12(BNP_0, Kdp, V4B) = V4B * BNP_0 / (Kdp + BNP_0)
- Henri_Michaelis_Menten__irreversible__14(KmC, MC_0, vmC) = vmC * MC_0 / (KmC + MC_0)
- Henri_Michaelis_Menten__irreversible__15(CCP_0, Kd, vdCC) = vdCC * CCP_0 / (Kd + CCP_0)
- Henri_Michaelis_Menten__irreversible__18(KmP, MP_0, vmP) = vmP * MP_0 / (KmP + MP_0)
- Henri_Michaelis_Menten__irreversible__20(KmB, MB_0, vmB) = vmB * MB_0 / (KmB + MB_0)
- Henri_Michaelis_Menten__irreversible__21(BCP_0, Kd, vdBC) = vdBC * BCP_0 / (Kd + BCP_0)
- Henri_Michaelis_Menten__irreversible__22(BNP_0, Kd, vdBN) = vdBN * BNP_0 / (Kd + BNP_0)
- Henri_Michaelis_Menten__irreversible__7(Kp, PC_0, V1P) = V1P * PC_0 / (Kp + PC_0)
- Henri_Michaelis_Menten__irreversible__17(Kd, PCNP_0, vdPCN) = vdPCN * PCNP_0 / (Kd + PCNP_0)
- Henri_Michaelis_Menten__irreversible__19(Kd, PCP_0, vdPC) = vdPC * PCP_0 / (Kd + PCP_0)
- Henri_Michaelis_Menten__irreversible__13(IN_0, Kd, vdIN) = vdIN * IN_0 / (Kd + IN_0)
- Henri_Michaelis_Menten__irreversible__8(Kdp, PCP_0, V2P) = V2P * PCP_0 / (Kdp + PCP_0)
- Henri_Michaelis_Menten__irreversible__10(BCP_0, Kdp, V2B) = V2B * BCP_0 / (Kdp + BCP_0)
- Henri_Michaelis_Menten__irreversible__16(Kd, PCCP_0, vdPCC) = vdPCC * PCCP_0 / (Kd + PCCP_0)
- Henri_Michaelis_Menten__irreversible__5(CC_0, Kp, V1C) = V1C * CC_0 / (Kp + CC_0)
- Rate_Law_for_Translation_of_mRNA_to_protein_2(MP_0, ksP) = ksP * MP_0
- Henri_Michaelis_Menten__irreversible__6(CCP_0, Kdp, V2C) = V2C * CCP_0 / (Kdp + CCP_0)
- Hill__Copy__2(BN_0, KAP, n, vsP) = vsP * BN_0^n / (KAP^n + BN_0^n)
- Rate_Law_for_Translation_of_mRNA_to_protein_3(MB_0, ksB) = ksB * MB_0

Parameters
MP = 0 nmol/l; vmP = 1.1 mmol/(l*s); kdmp = 0.01 1/ms; KAP = 0.7 nmol/l; KmP = 0.31 nmol/l; MC = 0 nmol/l; vmC = 1 mmol/(l*s); kdmc = 0.01 1/ms; KAC = 0.6 nmol/l; KmC = 0.4 nmol/l; MB = 8.6 nmol/l; vmB = 0.8 mmol/(l*s)
kdmb = 0.01 1/ms; KIB = 2.2 nmol/l; KmB = 0.4 nmol/l; PC = 1 nmol/l; CC = 1 nmol/l; PCP = 1 nmol/l; CCP = 1 nmol/l; PCC = 1 nmol/l; PCN = 1 nmol/l; PCCP = 1 nmol/l; PCNP = 1 nmol/l; BC = 1 nmol/l
BCP = 1 nmol/l; BN = 1 nmol/l; BNP = 1 nmol/l; IN = 1 nmol/l; k1 = 0.4 1/ms; k2 = 0.2 1/ms; k3 = 0.4 ml/(mol*s); k4 = 0.2 1/ms; k5 = 0.4 1/ms; k6 = 0.2 1/ms; k7 = 0.5 ml/(mol*s); k8 = 0.1 1/ms
kdnc = 0.12 1/ms; kdn = 0.01 1/ms; kstot = 1 1/ms; m = 2 1; n = 4 1; vstot = 1 mmol/(l*s); Kd = 0.3 nmol/l; Kdp = 0.1 nmol/l; Kp = 0.1 nmol/l; Vphos = 0.4 mmol/(l*s); V1B = 0.5 mmol/(l*s); V1C = 0.6 mmol/(l*s)
V2B = 0.1 mmol/(l*s); V2C = 0.1 mmol/(l*s); V2P = 0.3 mmol/(l*s); V2PC = 0.1 mmol/(l*s); V3B = 0.5 mmol/(l*s); V4B = 0.2 mmol/(l*s); V4PC = 0.1 mmol/(l*s); vdBC = 0.5 mmol/(l*s); vdBN = 0.6 mmol/(l*s); vdCC = 0.7 mmol/(l*s); vdIN = 0.8 mmol/(l*s); vdPC = 0.7 mmol/(l*s)
vdPCC = 0.7 mmol/(l*s); vdPCN = 0.7 mmol/(l*s)